Proteins that act on one lipid class (a kind of Ganglioside), from SwissLipids.
SMILES: O([C@@H]1O[C@@H]([C@@H]([C@@H]([C@H]1O)O[C@]2(O[C@]([C@@H]([C@H](C2)O)NC(C)=O)([C@@H]([C@@H](CO)O)O)[H])C([O-])=O)O)CO)C[C@@H]([C@@H](*)O)NC(=O)*

Proteins acting on it or on its members in Homo sapiens (Human): ST3GAL5 (Lactosylceramide alpha-2,3-sialyltransferase)

The entry described above is Ganglioside GM4.